Protein: TARBP2 (TARBP2 subunit of RISC loading complex)
Species: Homo sapiens
Database: PhosphoSitePlus regulatory sites
Protein type: Motility/polarity/chemotaxis; RNA processing; RNA-binding; Translation
UniProt: Q15633

Modified sites with a known effect (3):
- K52 sumoylation: TPVYDLLkAEGQAHQ | domain dsrm | function: protein stabilization; molecular association, regulation; ubiquitination | process: carcinogenesis, inhibited; cell motility, inhibited; RNA stability, inhibited | protein binding: AGO2 (induced) | other binding: RNA (induced) | note: inhibits ubiquitination | PMID 26582366
- S283 phosphorylation: ILSLRSCsLGSLGAL | function: protein stabilization; molecular association, regulation | process: transcription, induced | protein binding: P70S6KB (disrupted) | note: optimal TRBP expression in human primary cells; miRNA expression | PMID 27407113
- S286 phosphorylation: LRSCSLGsLGALGPA | function: molecular association, regulation | process: transcription, induced | protein binding: P70S6KB (disrupted) | note: miRNA expression | PMID 27407113
